# Template6MB4 Predicted Metabolism Pathway (PW176542)

Organism: Homo sapiens
Category: Metabolic

## Summary
Metabolites of Template6MB4 are predicted with biotransformer.

## Proteins
Cytochrome P450 3A4 (CYP3A4, P08684); Cytochrome P450 1A2 (CYP1A2, P05177)

## Compounds and other labels in the diagram
Liver; Midodrine; Pentazocine; Sildenafil

## References
PMID 35536252